# SLC22A9
Organism: Homo sapiens
Protein name: Organic anion transporter 7

Ligands in cell-cell communication lists:
1. Ibuprofen: listed by MetaLinksDB; metabolite inhibition; score 724
2. Indomethacin: listed by MetaLinksDB; metabolite inhibition; score 700
3. Ketoprofen: listed by MetaLinksDB; metabolite inhibition; score 772; score 771
4. Progesterone: listed by MetaLinksDB; metabolite inhibition; score 726